Regulated operon: spoIVB
Organism: Bacillus subtilis 168
Source: DBTBS 4.1

Genes
Genes Synonyms Direction Genome position Function COG ID
spoIVB
- 2519102..2520382 COG0750M

Operon evidence: Northern blotting
Reference: Van Hoy BE & Hoch JA (1990), BSORF

Promoters

Binding factor Regulation Location Absolute position Binding seq.(cis-element) Experimental evidence
SigF Promoter -39:+3 2520436..2520477 CAGTTATAAATAAGCCGTCAGAAGGCAAAATTAAATGATGTA Gomez M, et al. (1996): PE DB RG
SigG Promoter -39:+3 2520436..2520477 CAGTTATAAATAAGCCGTCAGAAGGCAAAATTAAATGATGTA Gomez M, et al. (1996): PE DB RG
SpoVT Positive ND ND ND Bagyan I, et al. (1996): DB

Terminator

Terminator sequence Absolute position Position from stop codon Free energy [kcal/mol] Downstream of
GCTGACTGCCGGAGTTTCCGGCAGTTTTTTTATTTTGAT
     >>>>>>>>   <<<<<<<<
2519083..2519101
1..19
-16.0
spoIVB
